Organism: Arabidopsis thaliana
EC: 5.3.3.2

## Function
Catalyzes the 1,3-allylic rearrangement of the homoallylic substrate isopentenyl (IPP) to its highly electrophilic allylic isomer, dimethylallyl diphosphate (DMAPP).

## Reactions catalysed
Isopentenyl pyrophosphate <=> Dimethylallylpyrophosphate

Enzyme or complex: Isopentenyl-diphosphate Delta-isomerase II, chloroplastic (IPP2, UniProt Q42553)